Organism: Sodalis glossinidius (strain morsitans)

Sub-pathway: GMP from XMP (L-Gln route)
Step 1 of 1: GMP synthase [glutamine-hydrolyzing], gene guaA (SG1748), UniProt Q2NS52, EC 6.3.5.2
  XMP + L-glutamine + ATP + H2O = GMP + L-glutamate + AMP + diphosphate + 2 H(+) [RHEA:11680]
  Evidence for the pathway: by sequence model

Pathway: GMP biosynthesis (purine metabolism) in Sodalis glossinidius (strain morsitans).
